A drug

Properties
* Formula: C9H15N5O
* Exact mass: 209.1277
* Mol weight: 209.25

Efficacy
* Antihypertensive, Hair growth stimulant (topical), ATP-sensitive potassium channel opener

Diseases
* Hypertension

Targets
* ABCC8(SUR1)/KCNJ11(KIR6.2)

Pathways of the targets
* ABC transporters (hsa02010)

Class
* Cardiovascular agent
* DG01583  ATP-sensitive potassium channel opener

The drug described above: Minoxidil (JAN/USP/INN)
KEGG drug D00418
Also called: Loniten (TN); Riup (TN); Rogaine (TN)

Classification
* Anatomical Therapeutic Chemical (ATC) classification > C CARDIOVASCULAR SYSTEM > C02 ANTIHYPERTENSIVES > C02D ARTERIOLAR SMOOTH MUSCLE, AGENTS ACTING ON > C02DC Pyrimidine derivatives > C02DC01 Minoxidil
* Anatomical Therapeutic Chemical (ATC) classification > D DERMATOLOGICALS > D11 OTHER DERMATOLOGICAL PREPARATIONS > D11A OTHER DERMATOLOGICAL PREPARATIONS > D11AX Other dermatologicals > D11AX01 Minoxidil
* USP drug classification > Cardiovascular Agents > Vasodilators > Vasodilators, Direct-acting Arterial > Minoxidil
* Classification of Japanese OTC drugs > Agents for integumentary system > 60 Hair remedies (incl. hair growth, hair tonic, anti-dandruff, and antipruritic)
* Risk category of Japanese OTC drugs > First-class OTC drugs > Inorganic and organic chemicals > Minoxidil
* Drug groups > Cardiovascular agent > DG01583  ATP-sensitive potassium channel opener
* Target-based classification of drugs > Transporters > ABC transporters > ABCC subfamily > ABCC8(SUR1)/KCNJ11(KIR6.2)
* Rx-to-OTC switch list in the USA [br08315.html]
* Rx-to-OTC switch list in Japan [br08314.html]

Comment
* Pyrimidine derivative
* ATC code: C02DC01 D11AX01
* Product: D00418<US>

Cross-references
* CAS: 38304-91-5
* PubChem: 7847484
* ChEBI: 6942
* PDB-CCD: MXD[PDBj]
* LigandBox: D00418
* J-GLOBAL: J19.522G
